Folate receptor alpha (gene FOLR1, UniProt P02702, BMDBP01960)

Organism: Bos taurus
Type: enzyme
General function: Involved in folic acid binding
Specific function: Binds to folate and reduced folic acid derivatives and mediates delivery of 5-methyltetrahydrofolate and folate analogs into the interior of cells. Has high affinity for folate and folic acid analogs at neutral pH. Exposure to slightly acidic pH after receptor endocytosis triggers a conformation change that strongly reduces its affinity for folates and mediates their release. Required for normal embryonic development and normal cell proliferation (By similarity).

Associated metabolites:
Folic acid